RHEA:50388: 12-dehydrotetracycline 5-monooxygenase

Enzyme classification: EC 1.14.13.234, 12-dehydrotetracycline 5-monooxygenase
Equation: 5a,11a-dehydrotetracycline + NADPH + O2 + H(+) = 5a,11a-dehydrooxytetracycline + NADP(+) + H2O
Participants:
- 5a,11a-dehydrotetracycline [12-dehydrotetracycline zwitterion]: CHEBI:57522; formula C22H22N2O8, charge 0; SMILES C[NH+](C)[C@@H]1C([O-])=C(C(N)=O)C(=O)[C@@]2(O)C(=O)C3=C(C[C@@H]12)[C@](C)(O)c1cccc(O)c1C3=O
- NADPH [NADPH(4−)]: CHEBI:57783; formula C21H26N7O17P3, charge -4; SMILES NC(=O)C1=CN([C@@H]2O[C@H](COP(=O)([O-])OP(=O)([O-])OC[C@H]3O[C@@H](n4cnc5c(N)ncnc54)[C@H](OP(=O)([O-])[O-])[C@@H]3O)[C@@H](O)[C@H]2O)C=CC1
- O2 [dioxygen]: CHEBI:15379; formula O2, charge 0; SMILES O=O
- H(+) [hydron]: CHEBI:15378; formula H, charge 1; SMILES [H+]
- 5a,11a-dehydrooxytetracycline [5a,11a-dehydrooxytetracycline zwitterion]: CHEBI:133012; formula C22H22N2O9, charge 0; SMILES C[NH+](C)[C@@H]1C([O-])=C(C(N)=O)C(=O)[C@@]2(O)C(=O)C3=C([C@H](O)[C@@H]12)[C@](C)(O)c1cccc(O)c1C3=O
- NADP(+) [NADP(3−)]: CHEBI:58349; formula C21H25N7O17P3, charge -3; SMILES NC(=O)c1ccc[n+]([C@@H]2O[C@H](COP(=O)([O-])OP(=O)([O-])OC[C@H]3O[C@@H](n4cnc5c(N)ncnc54)[C@H](OP(=O)([O-])[O-])[C@@H]3O)[C@@H](O)[C@H]2O)c1
- H2O [water]: CHEBI:15377; formula H2O, charge 0; SMILES O
Reaction SMILES (left to right): [H][C@@]12CC3=C(C(=O)C4=C(C=CC=C4O)[C@@]3(C)O)C(=O)[C@]1(O)C(=O)C(C(N)=O)=C([O-])[C@H]2[NH+](C)C.NC(=O)C1=CN([C@@H]2O[C@H](COP(=O)([O-])OP(=O)([O-])OC[C@H]3O[C@@H](N4C=NC5=C4N=CN=C5N)[C@H](OP(=O)([O-])[O-])[C@@H]3O)[C@@H](O)[C@H]2O)C=CC1.O=O.[H+]>>[H][C@@]12[C@@H](O)/C3=C(/C(=O)C4=C(C=CC=C4O)[C@@]3(C)O)C(=O)[C@]1(O)C(=O)C(C(N)=O)=C([O-])[C@H]2[NH+](C)C.NC(=O)C1=CC=C[N+]([C@@H]2O[C@H](COP(=O)([O-])OP(=O)([O-])OC[C@H]3O[C@@H](N4C=NC5=C4N=CN=C5N)[C@H](OP(=O)([O-])[O-])[C@@H]3O)[C@@H](O)[C@H]2O)=C1.[H]O[H]
Status: approved, chemically balanced.
Cross-references: MetaCyc RXN-17976

Enzymes curated in Swiss-Prot (1 proteins, 1 organisms):
- Streptomyces rimosus subsp. rimosus (strain ATCC 10970 / DSM 40260 / JCM 4667 / NRRL 2234): oxyS, 12-dehydrotetracycline 5-monooxygenase/anhydrotetracycline 6-monooxygenase (L8EUQ6; experimental; PMID:23621493)

Literature: PMID:3138982, PMID:2914874, PMID:4959040, PMID:23621493
